Curated chemical-gene interactions, Comparative Toxicogenomics Database
Organism: Rattus norvegicus

Effects on cell and tissue processes:
- [[the compound co-treated with citronellal co-treated with geraniol] results in decreased voltage-gated monoatomic ion channel activity] which results in increased negative regulation of monoatomic ion transmembrane transport, in Olfactory Receptor Neurons, Cells, Cultured (PMID 10600760)
- [the compound co-treated with citronellal co-treated with geraniol] results in decreased voltage-gated monoatomic ion channel activity, in Olfactory Receptor Neurons, Cells, Cultured (PMID 10600760)

Compound: citralva (MeSH C054764)
